APP (amyloid beta (A4) precursor protein)
Signalling relations curated in SPIKE. Organism: Homo sapiens.

- Upstream: BACE2 activates (+) APP by proteolytic processing [Morris 2010, PMID 20418918]
- Upstream: BACE1 activates (+) APP by proteolytic processing [Morris 2010, PMID 20418918]
- Upstream: ADAM17 activates (+) APP by proteolytic processing [Asai 2003, PMID 12535668]
- Upstream: ADAM10 activates (+) APP by proteolytic processing [Asai 2003, PMID 12535668]
- Upstream: ADAM9 activates (+) APP by proteolytic processing [Asai 2003, PMID 12535668]
- Upstream: MIR106A inhibits (-) APP. quantitative RT-PCR [Patel 2008, PMID 18684319]
- Upstream: MYC activates (+) APP by transcription regulation. MYC putative target genes [Zeller 2006, PMID 17093053]
- Upstream: ABL1 activates (+) APP by phosphorylation [Colicelli 2010, PMID 20841568] [Zambrano 2001, PMID 11279131]
- Upstream: BACE1 regulates (effect not stated) APP. Extracted automatically from Kegg XML filespath:hsa05010
- Upstream: GAPDH regulates (effect not stated) APP. Extracted automatically from Kegg XML filespath:hsa05010
- Upstream: NAE1 regulates (effect not stated) APP. Extracted automatically from Kegg XML filespath:hsa05010
- Upstream: IL1A regulates (effect not stated) APP by transcription regulation. Extracted automatically from Kegg XML filespath:hsa05010
- Downstream: APP regulates (effect not stated) LRP1. Extracted automatically from Kegg XML filespath:hsa05010
- Downstream: APP regulates (effect not stated) APBA1. Extracted automatically from Kegg XML filespath:hsa05010
- Interacts with: NAE1 (IP) [PMID 16189514]; STXBP1 (Y2H) [PMID 17145710]; MAPK8IP1 (Y2H) [PMID 11517249, 17145710]; SPTAN1 (Y2H) [PMID 17145710]; ACTB (Y2H) [PMID 17145710]; NUMBL [PMID 12011466]; SHC1 (IP) [PMID 12485888, 16189514]; SERPINA3 (IP) [PMID 16189514]; HADHB (IP) [PMID 16189514]; HSD17B10 (IP) [PMID 16189514]; GRB2 (IP) [PMID 12485888]; PGAM1 (Y2H) [PMID 17145710]; GFAP (Y2H) [PMID 17145710]; TP53BP2 (Y2H) [PMID 17145710]; GAPDH (IP) [PMID 16713569]; APBB2 (IP) [PMID 16189514]; TGFB2 (Y2H) [PMID 17145710]; TGFB1 [PMID 12867422, 16189514]; F12 (IP) [PMID 16189514]; FBLN1 (IP) [PMID 16713569]; MAP3K5 (Y2H) [PMID 17145710]; APBB3 (IP) [PMID 16189514]; NSF (Y2H) [PMID 17145710]; NEFL (Y2H) [PMID 17145710]; MYH9 (Y2H) [PMID 17145710]
- Interacts with: TUBB (Y2H) [PMID 17145710]; APBA2 (Y2H) [PMID 11517249]; APPBP2 (IP) [PMID 16189514]; COL4A6 (IP) [PMID 16189514]; CHRNA7 (Y2H) [PMID 17145710]; DNM1 (Y2H) [PMID 17145710]; DNAH1 (Y2H) [PMID 17145710]; UCHL1 (Y2H) [PMID 17145710]; CRYAB (Y2H) [PMID 17145710]; APOA1 (Y2H) [PMID 17145710]; YWHAZ (Y2H) [PMID 17145710]; CTRB1 (IP) [PMID 16189514]; CTSD [PMID 17112520]; CALR (IP) [PMID 16189514]; BGN (IP) [PMID 16189514]; MBP (Y2H) [PMID 17145710]; BLMH (IP) [PMID 16189514]; APBA1 (Y2H) [PMID 17145710]; NUMB (IP) [PMID 12011466, 16189514]; CAV1 (IP) [PMID 16189514]; HSPG2 (IP) [PMID 16713569]; PSEN1 (IP) [PMID 16189514]; PRNP (Y2H) [PMID 17145710]; APBB1 (IP) [PMID 11517249, 16713569]; HSP90AA1 (Y2H) [PMID 17145710]
- Interacts with: HSPA8 (Y2H) [PMID 17145710]; PPIA (Y2H) [PMID 17145710]; HMOX2 (IP) [PMID 16189514]